Drug: Metoprolol and hydrochlorothiazide
KEGG drug D10273
Also called: Dutoprol (TN); Lopressor hct (TN)

Properties
* Component: (Metoprolol tartrate | Metoprolol succinate), Hydrochlorothiazide

Efficacy
* Antihypertensive

Diseases
* Hypertension

Metabolism
* Enzyme: CYP2D6

Class
* Metabolizing enzyme substrate
* DG01644  CYP2D6 substrate

Classification
* Anatomical Therapeutic Chemical (ATC) classification > C CARDIOVASCULAR SYSTEM > C07 BETA BLOCKING AGENTS > C07B BETA BLOCKING AGENTS AND THIAZIDES > C07BB Beta blocking agents, selective, and thiazides > C07BB02 Metoprolol and thiazides
* USP drug classification > Cardiovascular Agents > Cardiovascular Agents, Combinations > Hydrochlorothiazide/ Metoprolol Succinate
* USP drug classification > Cardiovascular Agents > Cardiovascular Agents, Combinations > Hydrochlorothiazide/ Metoprolol Tartrate
* Drug groups > Metabolizing enzyme substrate > DG01644  CYP2D6 substrate
* Drug metabolizing enzymes and transporters [br08309.html] > Drug metabolizing enzymes

Comment
* Metoprolol is primarily metabolized by CYP2D6.
* ATC code: C07BB02
* Product: D10273<US>

Cross-references
* PubChem: 163312304
